MNXR197212: [ribosomal protein uS12] (aspartate(89)-C(3))-methylthiotransferase

Reaction: S-adenosyl-L-homocysteine + 5'-deoxyadenosine + 3-methylsulfanyl-L-aspartate residue + a [3Fe-3S] iron-sulfur cluster + L-methionine + Acceptor = L-aspartic acid residue + 2 S-adenosyl-L-methionine + a reduced two electron carrier + [3Fe-4S](0) cluster
Not balanced or not checked.
Compounds:
- S-adenosyl-L-homocysteine (MNXM1102167; chebi:57856), C14H20N6O5S, charge 0, SMILES NC1=NC=NC2=C1N=CN2[C@@H]1O[C@H](CSCC[C@H]([NH3+])C(=O)[O-])[C@@H](O)[C@H]1O
- 5'-deoxyadenosine (MNXM1103313; chebi:17319), C10H13N5O3, charge 0, SMILES C[C@H]1O[C@@H](N2C=NC3=C2N=CN=C3N)[C@H](O)[C@@H]1O
- 3-methylsulfanyl-L-aspartate residue (MNXM146081; chebi:73599), C5H6NO3S*2, charge -1, SMILES [*]N[C@H](C([*])=O)C(SC)C(=O)[O-]
- a [3Fe-3S] iron-sulfur cluster (MNXM53156; metacycM:CPD-23), HFe3S3, charge 0, SMILES [H][S@]12[Fe]S[Fe@@]1S[Fe]2
- L-methionine (MNXM738804; chebi:57844), C5H11NO2S, charge 0, SMILES CSCC[C@H]([NH3+])C(=O)[O-]
- Acceptor (MNXM8975; keggC:C00028)
- L-aspartic acid residue (MNXM12780; chebi:29958), C4H5NO3*2, charge 0, SMILES [*]N[C@@H](CC(=O)O)C([*])=O
- S-adenosyl-L-methionine (MNXM1363767; chebi:59789), C15H23N6O5S, charge 1, SMILES C[S+](CC[C@H]([NH3+])C(=O)[O-])C[C@H]1O[C@@H](N2C=NC3=C2N=CN=C3N)[C@H](O)[C@@H]1O
- a reduced two electron carrier (MNXM36; metacycM:Donor-H2), H4*, charge 0, SMILES [H][*]([H])([H])[H]
- [3Fe-4S](0) cluster (MNXM734994; chebi:47402), HFe3S4, charge 0, SMILES [H]S12[Fe]3S[Fe]1S[Fe]2S3
EC numbers: 2.8.4.4 ([ribosomal protein uS12] (aspartate(89)-C(3))-methylthiotransferase)

The same reaction in each source database:
- MetaCyc RXN0-6366: 2 S-adenosyl-L-methionine + a [ribosomal protein S12] L-aspartate89 + a [3Fe-4S] iron-sulfur cluster + a reduced two electron carrier => a [ribosomal protein S12]-3-methylsulfanyl-L-aspartate89 + S-adenosyl-L-homocysteine + a [3Fe-3S] iron-sulfur cluster + L-methionine + 5'-deoxyadenosine + 2 H+ + an oxidized electron carrier
